A biosynthetic gene cluster
Organism: Talaromyces wortmannii (NCBI taxon 28567)
Biosynthetic class: PKS, Iterative type I
Locus: MG837519.1. Evidence linking the locus to the compound: Gene expression correlated with compound production; Heterologous expression
Annotation: completeness complete, quality questionable, entry retired (Reference sequence contains only a single gene).

The corresponding author for this entry should be both Yang Hai and Prof. Yi Tang, ([e-mail removed])

References: doi:10.1021/jacs.7b13350

This cluster makes wortmanamide (MIBiG BGC0001466).

Compounds
- wortmanamide: C21H37NO4, 367.2723 Da; SMILES OC(CCCCNC(/C=C/CCCCCCCC/C=C/C[C@H](O)C)=O)=O; structure evidence: NMR; Mass spectrometry; Chemical derivatisation